# CLU
Organism: Homo sapiens
Identifier: P10909
Protein name: Clusterin

Regulation collected from pathway and interaction resources:
- SYVN1 (E3 ubiquitin-protein ligase synoviolin) inhibits CLU [SIGNOR; PMID 17451556]
- TGFBR1 (TGF-beta receptor type-1) acts on CLU [HPRD, Lit-BM-17, PhosphoPoint; PMID 8555189]
- TGFBR2 (TGF-beta receptor type-2) acts on CLU [HPRD, Lit-BM-17, PhosphoPoint; PMID 8555189]
- Signalling regulators without a cited paper, each inhibits CLU: MAX, MYC, ZBTB17 [Wang]
- FOSB+JUN complex induces transcription of CLU [DoRothEA-A, ExTRI, HTRI, NTNU.Curated, TRRUST; PMID 10215617, 10406964, 15313936, 21995960, 9334243]
- FOSB+JUNB complex induces transcription of CLU [DoRothEA-A, ExTRI, HTRI, NTNU.Curated, TRRUST; PMID 10215617, 10406964, 15313936, 21995960, 9334243]
- FOSB+JUND complex induces transcription of CLU [DoRothEA-A, ExTRI, HTRI, NTNU.Curated, TRRUST; PMID 10215617, 10406964, 15313936, 21995960, 9334243]
- FOSL1+JUN complex induces transcription of CLU [DoRothEA-A, ExTRI, HTRI, NTNU.Curated, TRRUST; PMID 10215617, 10406964, 15313936, 21995960, 9334243]
- FOSL1+JUNB complex induces transcription of CLU [DoRothEA-A, ExTRI, HTRI, NTNU.Curated, TRRUST; PMID 10215617, 10406964, 15313936, 21995960, 9334243]
- FOSL1+JUND complex induces transcription of CLU [DoRothEA-A, ExTRI, HTRI, NTNU.Curated, TRRUST; PMID 10215617, 10406964, 15313936, 21995960, 9334243]
- FOSL2+JUN complex induces transcription of CLU [DoRothEA-A, ExTRI, HTRI, NTNU.Curated, TRRUST; PMID 10215617, 10406964, 15313936, 21995960, 9334243]
- FOSL2+JUNB complex induces transcription of CLU [DoRothEA-A, ExTRI, HTRI, NTNU.Curated, TRRUST; PMID 10215617, 10406964, 15313936, 21995960, 9334243]
- FOSL2+JUND complex induces transcription of CLU [DoRothEA-A, ExTRI, HTRI, NTNU.Curated, TRRUST; PMID 10215617, 10406964, 15313936, 21995960, 9334243]
- FOS+JUN complex induces transcription of CLU [DoRothEA-A, ExTRI, HTRI, NTNU.Curated, TRRUST; PMID 10215617, 10406964, 15313936, 21995960, 9334243]
- FOS+JUNB complex induces transcription of CLU [DoRothEA-A, ExTRI, HTRI, NTNU.Curated, TRRUST; PMID 10215617, 10406964, 15313936, 21995960, 9334243]
- FOS+JUND complex induces transcription of CLU [DoRothEA-A, ExTRI, HTRI, NTNU.Curated, TRRUST; PMID 10215617, 10406964, 15313936, 21995960, 9334243]
- JUN complex induces transcription of CLU [DoRothEA-A, ExTRI, HTRI, NTNU.Curated, TRRUST; PMID 10215617, 10406964, 15313936, 21995960, 9334243]
- JUN (Transcription factor Jun) induces transcription of CLU [NTNU.Curated, RegNetwork, TRED, DoRothEA confidence D; PMID 10215617, 10406964, 15313936, 21995960, 9334243]
- JUNB complex induces transcription of CLU [DoRothEA-A, ExTRI, HTRI, NTNU.Curated, TRRUST; PMID 10215617, 10406964, 15313936, 21995960, 9334243]
- JUNB+JUND complex induces transcription of CLU [DoRothEA-A, ExTRI, HTRI, NTNU.Curated, TRRUST; PMID 10215617, 10406964, 15313936, 21995960, 9334243]
- JUND complex induces transcription of CLU [DoRothEA-A, ExTRI, HTRI, NTNU.Curated, TRRUST; PMID 10215617, 10406964, 15313936, 21995960, 9334243]
- JUN+JUNB complex induces transcription of CLU [DoRothEA-A, ExTRI, HTRI, NTNU.Curated, TRRUST; PMID 10215617, 10406964, 15313936, 21995960, 9334243]
- JUN+JUND complex induces transcription of CLU [DoRothEA-A, ExTRI, HTRI, NTNU.Curated, TRRUST; PMID 10215617, 10406964, 15313936, 21995960, 9334243]
- HSF2 (Heat shock factor protein 2) induces transcription of CLU [ExTRI, GEREDB, NTNU.Curated; PMID 16336210, 16541486]
- MYBL2 (Myb-related protein B) induces transcription of CLU [ExTRI, GOA, NTNU.Curated, SIGNOR; PMID 10770937, 15618219]
- TWIST1 (Twist-related protein 1) induces transcription of CLU [ExTRI, NTNU.Curated; PMID 22896337, 24491388]
- APBB1 (Amyloid beta precursor protein binding family B member 1) represses transcription of CLU [GOA; PMID 21803450]
- ESR2 (Estrogen receptor beta) induces transcription of CLU [HTRI, HTRIdb, DoRothEA confidence D; PMID 20034404]
- FOS (Protein c-Fos) represses transcription of CLU [DoRothEA-A, ENCODE-proximal, ExTRI, HTRI, HTRIdb, PAZAR, TRRUST, DoRothEA confidence A; PMID 10406964]
- FOSL1 (Fos-related antigen 1) induces transcription of CLU [DoRothEA-A, ExTRI, HTRI, HTRIdb, NTNU.Curated, TRRUST, DoRothEA confidence A; PMID 10406964]
- FOSL2 (Fos-related antigen 2) induces transcription of CLU [DoRothEA-A, ENCODE-proximal, HTRI, HTRIdb, TRRUST, DoRothEA confidence A; PMID 10406964]
- FOXL2 (Forkhead box protein L2) induces transcription of CLU [ExTRI, NTNU.Curated; PMID 23051594]
- JUNB (Transcription factor JunB) induces transcription of CLU [DoRothEA-A, ExTRI, HTRI, HTRIdb, NTNU.Curated, TRRUST, DoRothEA confidence A; PMID 10406964]
- JUND (Transcription factor JunD) induces transcription of CLU [DoRothEA-A, ENCODE-proximal, HTRI, HTRIdb, TRRUST, DoRothEA confidence A; PMID 10406964]
- MYB (Transcriptional activator Myb) induces transcription of CLU [NTNU.Curated, RegNetwork, TRED, DoRothEA confidence D; PMID 10770937]
- MYCN (N-myc proto-oncogene protein) represses transcription of CLU [ExTRI, NTNU.Curated, TRRUST, DoRothEA confidence D; PMID 23362253]
- NFIC (Nuclear factor 1 C-type) induces transcription of CLU [ExTRI, NTNU.Curated; PMID 11991954]
- NKX3-1 (Homeobox protein Nkx-3.1) represses transcription of CLU [GOA; PMID 19597465]
- PAX6 (Paired box protein Pax-6) induces transcription of CLU [Pavlidis2021; PMID 27818314]
- STAT3 (Signal transducer and activator of transcription 3) induces transcription of CLU [ExTRI, NTNU.Curated; PMID 24491388]
- YBX1 (Y-box-binding protein 1) induces transcription of CLU [ExTRI, NTNU.Curated; PMID 21987172]
- Transcription factors without a cited paper, each induces transcription of CLU: SP1 [TFactS]
- hsa-miR-125b targets the mRNA of CLU [miRecords; PMID 18056640]
- hsa-miR-17-5p targets the mRNA of CLU [miRTarBase; PMID 23436804]
- hsa-miR-21 targets the mRNA of CLU [miRTarBase; PMID 24327270]
- Binding partners, no direction known: APP [BioGRID, HINT, HPRD, IntAct; PMID 26884339, 34298087, 8328966, 23805218, 7802646, 9228033, 8752142, 22179788]; BCL2L1 [BioGRID, HINT, IntAct, Lit-BM-17; PMID 21527247, 21567405]; CLU [BioGRID, HINT, Lit-BM-17; PMID 17872975, 12551933]; CLUAP1 [HPRD, Lit-BM-17; PMID 15480429]; PDIA3 [HINT, SPIKE; PMID 17170699, 26496610]; PRNP [HPRD, Lit-BM-17, SPIKE; PMID 15146195, 18786636, 16713569]; PRNP [HPRD, Lit-BM-17, SPIKE; PMID 15146195, 18786636, 16713569]; SNCA [BioGRID, HINT, IntAct; PMID 33003328, 28887769, 31270237]; XRCC6 [HINT, HPRD, Lit-BM-17, SPIKE; PMID 10219089, 12551933, 19118032, 19177010, 21042904, 16189514]

Intercellular roles and location: adhesion, cell adhesion, extracellular, intracellular, ligand, plasma membrane, receptor, secreted, transmembrane
NetPath pathways: Gastrin